Pathway figure: Model proposed for CeraTrap® perception in A
Paper: A First Glimpse of the Mexican Fruit Fly Anastrepha ludens (Diptera: Tephritidae) Antenna Morphology and Proteome in Response to a Proteinaceous Attractant. Eliel Ruiz-May, et al. Int J Mol Sci. 2020 Nov;21(21):8086. PMC7663321, Figure 5
Automatic matches of the figure's words to Drosophila melanogaster gene names (unchecked): Obp99c, Tep4, GstD1, Jheh2, Nak, na, Orco, Cam, ac

Caption: Model proposed for CeraTrap® perception in A. ludens antennas based on antenna proteomics data. (A), Immature flies highly responsive to CeraTrap® probably due to the upregulation of essential OBPs, an unknown receptor that in conjunction with Orco creates an influx of Ca2+ into the cell inducing the signal transduction of odor perception preferentially in female A. ludens flies. (B), In contrast, sexually mature flies are less responsive probably because of the upregulation of odorant degrading enzymes (ODE), which are activated through and known signal pathway. Proteins upregulated by CeraTrap® are colored in red while proteins that did not show any change are depicted in grey. Dotted lines indicate a suggested connection, but further experimental validation is needed to validate this. Arrows indicate positive activation whereas flat lines point out inhibition.
